AKT1: innate immunity interactions
Curated in InnateDB. Organism: Homo sapiens.

- MS4A2 physically associates with AKT1 (physical association). anti bait coimmunoprecipitation, basophilic leukemia cell, PMID 19356729